SLC7A11: pathway-derived functional interactions
Reactome functional interaction network. Organism: Homo sapiens.

- SLC7A11 is acted on by [expression control] JUN.
- SLC7A11 is functionally linked, without direction, to [same complex, shared input] BSG.
- SLC7A11 is functionally linked, without direction, to [same complex] SLC3A2.